Organism: Salmonella paratyphi A (strain AKU_12601)

Sub-pathway: precorrin-2 from uroporphyrinogen III
Step 1 of 1: Siroheme synthase, gene cysG (SSPA3121), UniProt B5BH22, EC 2.1.1.107, 1.3.1.76, 4.99.1.4
  uroporphyrinogen III + 2 S-adenosyl-L-methionine = precorrin-2 + 2 S-adenosyl-L-homocysteine + H(+) [RHEA:32459]
  precorrin-2 + NAD(+) = sirohydrochlorin + NADH + 2 H(+) [RHEA:15613]
  siroheme + 2 H(+) = sirohydrochlorin + Fe(2+) [RHEA:24360]
  Function: Multifunctional enzyme that catalyzes the SAM-dependent methylations of uroporphyrinogen III at position C-2 and C-7 to form precorrin-2 via precorrin-1. Then it catalyzes the NAD-dependent ring dehydrogenation of precorrin-2 to yield sirohydrochlorin. Finally, it catalyzes the ferrochelation of sirohydrochlorin to yield siroheme.
  Evidence for the pathway: by sequence model

Sub-pathway: sirohydrochlorin from precorrin-2
Step 1 of 1: Siroheme synthase, gene cysG (SSPA3121), UniProt B5BH22, EC 2.1.1.107, 1.3.1.76, 4.99.1.4
  uroporphyrinogen III + 2 S-adenosyl-L-methionine = precorrin-2 + 2 S-adenosyl-L-homocysteine + H(+) [RHEA:32459]
  precorrin-2 + NAD(+) = sirohydrochlorin + NADH + 2 H(+) [RHEA:15613]
  siroheme + 2 H(+) = sirohydrochlorin + Fe(2+) [RHEA:24360]
  Evidence for the pathway: by sequence model

Sub-pathway: siroheme from sirohydrochlorin
Step 1 of 1: Siroheme synthase, gene cysG (SSPA3121), UniProt B5BH22, EC 2.1.1.107, 1.3.1.76, 4.99.1.4
  uroporphyrinogen III + 2 S-adenosyl-L-methionine = precorrin-2 + 2 S-adenosyl-L-homocysteine + H(+) [RHEA:32459]
  precorrin-2 + NAD(+) = sirohydrochlorin + NADH + 2 H(+) [RHEA:15613]
  siroheme + 2 H(+) = sirohydrochlorin + Fe(2+) [RHEA:24360]
  Evidence for the pathway: by sequence model

Pathway: siroheme biosynthesis (porphyrin-containing compound metabolism) in Salmonella paratyphi A (strain AKU_12601).
